Hydroflumethiazide Diuretic Action Pathway (SMP0123142)

Organism: Homo sapiens
Category: Drug Action

Proteins
Aquaporin-2 (AQP2, P41181); Transient receptor potential cation channel subfamily V member 5 (TRPV5, Q9NQA5); ATP-binding cassette sub-family C member 8 (ABCC8, Q09428); ATP-sensitive inward rectifier potassium channel 8 (KCNJ8, Q15842); ATP-sensitive inward rectifier potassium channel 11 (KCNJ11, Q14654); ATP-binding cassette sub-family C member 9 (ABCC9, O60706); Sodium/calcium exchanger 3 (SLC8A3, P57103); Chloride channel protein ClC-Ka (CLCNKA, P51800); Sodium/potassium-transporting ATPase subunit alpha-1 (ATP1A1, P05023); Sodium/potassium-transporting ATPase subunit alpha-2 (ATP1A2, P50993); Sodium/potassium-transporting ATPase subunit alpha-3 (ATP1A3, P13637); Sodium/potassium-transporting ATPase subunit alpha-4 (ATP1A4, Q13733); Sodium/potassium-transporting ATPase subunit beta-1 (ATP1B1, P05026); Sodium/potassium-transporting ATPase subunit beta-2 (ATP1B2, P14415); Sodium/potassium-transporting ATPase subunit beta-3 (ATP1B3, P54709); Sodium/potassium-transporting ATPase subunit gamma (FXYD2, P54710); Solute carrier family 22 member 6 (SLC22A6, Q4U2R8); Multidrug resistance-associated protein 4 (ABCC4, O15439); ATPase, (Na+)/K+ transporting, beta 4 polypeptide; Transporter

Genes in the diagram
SLC12A3

Compounds and other labels in the diagram
Calcium; Chloride ion; Hydroflumethiazide; Potassium; Sodium; Water

Description
Hydroflumethiazide is a oral diuretic drug which acts in the kidney, specifically in the distal convoluted tubule of the nephron. It is used as adjunctive therapy in edema associated with congestive heart failure, hepatic cirrhosis, and corticosteroid and estrogen therapy. Also used in the management of hypertension either as the sole therapeutic agent or to enhance the effect of other antihypertensive drugs in the more severe forms of hypertension. In the distal convoluted tubule (DCT), the regulation of ions such as sodium, potassium, calcium, chloride and magnesium occur. In epithelial cells of the DCT, the basolateral membrane consists of the Na+/K+ ATPase, which pumps Na+ into the interstitium-blood area and K+ into the epithelial cell; the Na+/Ca2+ exchanger, which pumps Na+ into the cell and Ca2+ into the interstitium-blood; and the chloride transporter which transports chloride into the interstitium-blood. The apical membrane contains a calcium channel which transports calcium from the lumen into the epithelial cell, a potassium channel which transports K+ out of the epithelial cell and a Na+/Cl- cotransporter which transports Na+ and Cl- into the epithelial cell. Hydroflumethiazide targets this Na+/Cl- cotransporter. Hydroflumethiazide is transported from the blood into the epithelial cells via organic anion transporter-1, then is transported into the urine through the multidrug resistant associated protein-4. In the lumen in has access to the Na+/Cl- transporter and inhibits it preventing Na+ reabsorption. The inhibition of Na+ reabsorption results in a low cytosolic concentration of Na+ and increases the solute concentration of the lumen. This decreases the lumen-epithelial cell concentration gradient and as a result, less water would be reabsorbed from the urine. This effect is valued in conditions such as hypertension because it allows more water to be excreted in urine rather than be absorbed in the blood where it increases blood volume. Side effects such as low blood sodium/potassium, high blood sugar, low blood pressure, loss of appetite, nausea, vomiting, diarrhea, stomach cramps, sexual problems, dizziness, fatigue can occur from taking hydroflumethiazide.

References
PMID 9048343, PMID 15509592, PMID 16120822, PMID 18768590, PMID 10945469, PMID 11549322, PMID 21671119, PMID 16554811, PMID 7716548, PMID 8595887, PMID 9573340